C1b-C2b:*-*:C1b+C1c-C2b+C1c; C1b-C2b:*-*:C1b+C1c-C2b+C1c
KEGG reaction class RC01886 (atom-type changes at the reaction centre, the different atoms and the matched atoms)

[Substrate-product pairs]
  beta-Sitosterol / Stigmasterol
  Brassicasterol / 24-epi-Campesterol

[Reactions]
  beta-Sitosterol + NADPH + H+ + Oxygen <=> Stigmasterol + NADP+ + 2 H2O (R07489)
  24-epi-Campesterol + NADPH + H+ + Oxygen <=> Brassicasterol + NADP+ + 2 H2O (R11097)

[Pathways]
  Steroid biosynthesis (rn00100)
  Metabolic pathways (rn01100)
  Biosynthesis of secondary metabolites (rn01110)

[Orthologs]
  sterol 22-desaturase [EC:1.14.19.41] (K09832)
